methanol and methylamine oxidation to formaldehyde

Source: MetaCyc pathway diagram

Identifier: PWY-1701

Processes:
1. methylamine + H2O + 2 an oxidized amicyanin => 2 a reduced amicyanin + ammonium + formaldehyde + 2 H+
   catalysed by: MADH (MauA, MauB) (needs or is activated by tryptophan tryptophylquinone [outer membrane-bounded periplasmic space]) (inhibited by semicarbazide [outer membrane-bounded periplasmic space], isoniazid [outer membrane-bounded periplasmic space], cuprizone [outer membrane-bounded periplasmic space], Hg2+ [outer membrane-bounded periplasmic space]); methylamine dehydrogenase (methylamine dehydrogenase large subunit, methylamine dehydrogenase small subunit) (needs or is activated by tryptophan tryptophylquinone [outer membrane-bounded periplasmic space]) (inhibited by cuprizone [outer membrane-bounded periplasmic space], Hg2+ [outer membrane-bounded periplasmic space], isoniazid [outer membrane-bounded periplasmic space], semicarbazide [outer membrane-bounded periplasmic space]); MADH (MadB, MadA) (needs or is activated by tryptophan tryptophylquinone [outer membrane-bounded periplasmic space]) (inhibited by semicarbazide [outer membrane-bounded periplasmic space]); MADH (MauB, MauA); MADH (MauA, MauB) (needs or is activated by tryptophan tryptophylquinone [outer membrane-bounded periplasmic space]) (inhibited by hydrazine [outer membrane-bounded periplasmic space], hydroxylamine [outer membrane-bounded periplasmic space], semicarbazide [outer membrane-bounded periplasmic space])
2. MeOH + 2 an oxidized cytochrome cL => 2 H+ + formaldehyde + 2 a reduced cytochrome cL
   catalysed by: cytochrome c-dependent methanol dehydrogenase (MxaF, MxaI); MDH (MxaI, MxaF); MDH (MxaF, MoxI) (needs or is activated by pyrroloquinoline quinone [outer membrane-bounded periplasmic space], Ca2+ [outer membrane-bounded periplasmic space])
